# Pyruvate dehydrogenase E1 component subunit beta (Pyruvate dehydrogenase, Solyc04g008590.2, UniProt K4BP15)

Organism: not recorded

## Reactions catalysed
Xylulose 5-phosphate + D-Erythrose 4-phosphate <=> Fructose 6-phosphate + D-Glyceraldehyde 3-phosphate
D-Sedoheptulose 7-phosphate + D-Glyceraldehyde 3-phosphate <=> D-Ribose 5-phosphate + Xylulose 5-phosphate